Relations of Homo sapiens TRIM13 in Comparative Toxicogenomics Database, through Pathway Commons
Pathway Commons computed the links between genes from records about chemicals. Many just mean that two genes share a chemical or a treatment in the cited papers.

TRIM13 has its expression controlled by INS [PMID 28628672].
TRIM13 is affected by (+)-catechin [PMID 24763279]; 17beta-hydroxy-5alpha-androstan-3-one [PMID 29581250]; 2,3,7,8-tetrachlorodibenzodioxine [PMID 22903824]; 2-methylcholine [PMID 21179406]; 3-isobutyl-1-methyl-7H-xanthine [PMID 28628672]; CGP 52608 [PMID 28238834]; N-methyl-4-phenylpyridinium [PMID 24810058]; Resveratrol [PMID 23557933]; Vincristine [PMID 23649840]; antimycin A [PMID 33512557]; atrazine [PMID 22378314]; azoxystrobin [PMID 33512557]; benzo[a]pyrene [PMID 27901495]; benzo[a]pyrene diol epoxide I [PMID 19150397]; bisphenol F [PMID 28628672]; calcitriol [PMID 21592394]; copper(II) sulfate [PMID 19549813]; cyclosporin A [PMID 25562108]; deguelin [PMID 33512557]; dexamethasone [PMID 28628672]; dicrotophos [PMID 28302478]; fenpyroximate [PMID 33512557]; formaldehyde [PMID 20655997, 23649840]; indometacin [PMID 28628672]; methotrexate [PMID 24449571].
TRIM13 is affected by methyl methanesulfonate [PMID 23649840]; methylmercury chloride [PMID 23179753]; picoxystrobin [PMID 33512557]; pyrimidifen [PMID 33512557]; rotenone [PMID 33512557]; tebufenpyrad [PMID 33512557]; testosterone [PMID 21592394]; thifluzamide [PMID 33512557]; thimerosal [PMID 27188386]; trichostatin A [PMID 28542535]; valproic acid [PMID 17292431, 23179753, 24935251, 25979313, 27188386, 29154799]; venlafaxine hydrochloride [PMID 16341940].
TRIM13 is in a complex with RORA.